Pathway figure: Example of EGFR-mediated signaling changes, a commonly disrupted pathway in lung cancer
Paper: Public Databases and Software for the Pathway Analysis of Cancer Genomes. Ivy F.L. Tsui, et al. Cancer Inform. 2007;3:379-397. PMC2410087, Figure 1
Candidate Homo sapiens genes, from OCR of the figure and alias matching: EGF, CTNND1, GRB10, PLD1, GRB7, PAK1, STAT3, PAF1, MAPK7, JAK2, JAK1, HRAS, SHC1, ELK1, SHOC2, STAT1, GAB1, JUN, TNK2, DNM1, NRAS, FOS, CDC42, MAPK3, RAC1

Caption: Example of EGFR-mediated signaling changes, a commonly disrupted pathway in lung cancer. The EGFR pathway could be disrupted by an increased expression of growth factor ligands. By targeting EGFR with tyrosine kinase inhibitors (TKIs) and MAb (monoclonal antibodies), EGFR activity can be eliminated. However, a downstream factor (e.g. MAPK signaling pathway) may also be activated to disrupt the pathway, thus making TKIs ineffective. Pathway data was obtained and selected from the Cancer Cell Map database and drawn using Cytoscape.
